pivaloylcarnitine
Homo sapiens, Comparative Toxicogenomics Database, MeSH C054040

Pivaloylcarnitine binds to protein:
- SLC22A5 (PMID 19539806)

Interactions in context:
- Carnitine inhibits the reaction [SLC22A5 protein results in increased transport of pivaloylcarnitine] (PMID 19539806)
- pivaloylcarnitine inhibits the reaction [SLC22A5 protein results in increased transport of Carnitine] (PMID 19539806)
- SLC22A5 protein results in increased transport of pivaloylcarnitine (PMID 19539806)
- SLC22A5 protein results in increased uptake of pivaloylcarnitine (PMID 18762717)
